Pptc7 (MGI:MGI:2444593)
GO-CAM causal activity model. Organism: Mus musculus.

Other statements:
- Pptc7 (located in mitochondrion) [high throughput direct assay: PMID 18614015]